Pathway figure: YAP/TAZ signaling and resistance to targeted therapy
Paper: YAP/TAZ Signaling and Resistance to Cancer Therapy. Chan Nguyen, et al. Trends Cancer. ;5(5):283-296. PMC6557283, F1
Candidate Homo sapiens genes, from OCR of the figure and alias matching: EGFR, GRB2, NF2, MST1, TBK1, MOB3B, LATS1, LATS2, ZEB1, BRD4, TEAD1, TEAD2, TEAD4, TEAD3, AXL, ERBB3
Candidate Mus musculus genes, from OCR of the figure and alias matching: Egfr, Grb2, ras, Nf2, Mst1, Tbk1, Mob3b, Lats1, Lats2, Zeb1, Brd4, Tead1, Tead2, Tead4, Tead3, Axl, Erbb3

Caption: The Hippo pathway, which consists of a core MST1/2-LATS1/2 kinase cassette and numerous regulatory proteins including NF2/Merlin, SAV1, MOB1, MOB3B, phosphorylates and inhibits YAP/TAZ by targeting them for cytoplasmic retention and proteasomal degradation mediated by 14-3-3 and β-TrCP, respectively. Inactivation of Hippo signaling promotes stabilization and nuclear entry of YAP/TAZ, where they form transcription complexes with TEAD1–4, AP-1, BRD4, ZEB1, E2F and possibly other transcription factors to induce the expression of pro-survival/anti-apoptotic genes such as CTGF, CYR61, Bcl-xL and Survivin. YAP/TAZ have been identified as major drivers of resistance to RAF and MEK inhibitors as single agents or in combination with TBK1 inhibitor in BRAF and KRAS mutant cancer cells. BRAFi treatment induces actin cytoskeletal remodeling and promotes Rho-mediated YAP nuclear entry in BRAF-mutant melanoma cells. YAP induces E2F and AP-1-mediated cell cycle and EMT transcriptional programs to promote survival following ablation of oncogenic Kras in pancreatic and colon cancer cells. Additionally, YAP/TAZ induce EGFRi resistance by increasing the expression of AXL, ERBB3 and EGFR.
